PMID:27234308 mouse
GO-CAM causal activity model. Organism: Mus musculus.
Gene products: Foxn1, Foxq1, Hoxc13, Lamc1, Msx2

Activities:
1. activity of Lamc1 [mutant phenotype: PMID 27234308]
   occurs in: keratinocyte [PMID 27234308]
   part of: tissue morphogenesis (occurs in epidermal-dermal junction) [PMID 27234308]
2. activity of Lamc1 [mutant phenotype: PMID 27234308]
   occurs in: keratinocyte [PMID 27234308]
   part of: hair follicle morphogenesis [PMID 27234308]
3. activity of Lamc1 [mutant phenotype: PMID 27234308]
   occurs in: keratinocyte [PMID 27234308]
   part of: hair follicle cell proliferation (occurs in hair follicle matrix region) [PMID 27234308]
4. activity of Lamc1 [mutant phenotype: PMID 27234308]
   occurs in: keratinocyte [PMID 27234308]
   part of: hair cell differentiation (occurs in hair shaft) [PMID 27234308]
5. activity of Lamc1 [mutant phenotype: PMID 27234308]
   occurs in: keratinocyte [PMID 27234308]
   part of: gene expression (input Hoxc13; input Foxn1; input Foxq1; input Msx2) [PMID 27234308]
6. activity of Lamc1 [mutant phenotype: PMID 27234308]
   occurs in: keratinocyte [PMID 27234308]
   part of: chromatin organization (occurs in basal cell of epidermis) [PMID 27234308]